Transcription factor: Irf4 (interferon regulatory factor 4)
Species: Mus musculus
Database: TRRUST v2
Content: regulatory links found by sentence-based text mining and checked by hand

Activated targets (8):
- Cdkn2b (cyclin dependent kinase inhibitor 2B): PMID 14976051
- Cxcl9 (C-X-C motif chemokine ligand 9): PMID 15959530
- Il10 (interleukin 10): PMID 18962896, 21440248
- Il1b (interleukin 1 beta): PMID 10453013
- Il4 (interleukin 4): PMID 11956291, 21890374
- Il9 (interleukin 9): PMID 23913959
- Nfatc2 (nuclear factor of activated T cells, cytoplasmic, calcineurin dependent 2): PMID 11956291
- Zbtb20 (zinc finger and BTB domain containing 20): PMID 24711583

Repressed targets (1):
- Runx3 (runt related transcription factor 3): PMID 21061442

Targets reported both ways (1):
- Prdm1 (PR domain containing 1, with ZNF domain): PMID 20064451, 16767092

Targets, direction not stated (1):
- Spi1 (Spi-1 proto-oncogene): PMID 10453013
